Pathway figure: Hypothesis for the development of tactile allodynia following nerve injury
Paper: Toll-like receptor signaling adapter proteins govern spread of neuropathic pain and recovery following nerve injury in male mice. Jennifer A Stokes, et al. J Neuroinflammation. 2013;10:148-148. PMC3896749, F9
Automatic matches of the figure's words to Homo sapiens gene names (unchecked): TLR4, TLR2, TIRAP, IRF3, MYD88, TNF

Caption: Hypothesis for the development of tactile allodynia following nerve injury. TLR 2 and 4 are expressed on the surface membrane (solid outline), signal through the adapters TIRAP and MyD88 resulting NF-κB activation and proinflammatory cytokine expression such as TNF. Alternatively, TLR4 can signal through adaptors TRAM and TRIF. TLR3 is expressed in the endosome (dotted outline) and signals through TRIF. TRIF can activate IRF3 and initiate IFNβ transcription. We hypothesize that there is an initial endogenous TLR activation signal following nerve injury that results in: i) concurrent activation of multiple TLRs; ii) the TLR2 and TLR4 TIRAP-MyD88 pathway and production of TNF produces an ipsilateral and contralateral tactile allodynia; and iii) the TLR3-TRIF pathway suppresses contralateral allodynia development associated with interferon release (dotted square) and downstream interferon receptor signaling.
